PI 3-Kg inhibitor II
Type: synthetic organic

Targets:
phosphatidylinositol-4,5-bisphosphate 3-kinase catalytic subunit alpha [PIK3CA] (inhibitor, inhibition; pIC50 5.3; human; PMID 16127437)
phosphatidylinositol-4,5-bisphosphate 3-kinase catalytic subunit gamma [PIK3CG] (inhibitor, inhibition; pIC50 6.6; human; PMID 16127437)